Enzyme: senX3
Organism: Mycobacterium bovis
Source: iPTMnet
Note: the organism is that of the substrates

Substrates (phosphorylation sites) (1):
- senX3: H167 (UniProt); PMID 11101667
